MNXR154436: 1-acylglycerol-3-phosphateO-acyl transferase1(C16:0,C16:0)

Reaction: Lysophosphatidic acid(plasmodium,C16:0) (MNXM1092556) + hexadecanoyl-CoA (MNXM1106160) = Phosphatidic acid(plasmodium,C16:0,C16:0) (MNXM1093595) + CoA (MNXM727276)
Not balanced or not checked.
Compounds:
- Lysophosphatidic acid(plasmodium,C16:0) (MNXM1092556; biggM:alpa_pf_16_0)
- hexadecanoyl-CoA (MNXM1106160; chebi:57379), C37H62N7O17P3S, charge -4, SMILES CCCCCCCCCCCCCCCC(=O)SCCNC(=O)CCNC(=O)[C@H](O)C(C)(C)COP(=O)([O-])OP(=O)([O-])OC[C@H]1O[C@@H](N2C=NC3=C2N=CN=C3N)[C@H](O)[C@@H]1OP(=O)([O-])[O-]
- Phosphatidic acid(plasmodium,C16:0,C16:0) (MNXM1093595; biggM:pa_pf_16_0_16_0)
- CoA (MNXM727276; chebi:57287), C21H32N7O16P3S, charge -4, SMILES CC(C)(COP(=O)([O-])OP(=O)([O-])OC[C@H]1O[C@@H](N2C=NC3=C2N=CN=C3N)[C@H](O)[C@@H]1OP(=O)([O-])[O-])[C@@H](O)C(=O)NCCC(=O)NCCS

The same reaction in each source database:
- BiGG AGPAT1_16_0_16_2 (1-acylglycerol-3-phosphateO-acyl transferase1(C16:0,C16:0)): Coenzyme A + Phosphatidic acid(plasmodium,C16:0,C16:0) = Palmitoyl-CoA (n-C16:0CoA) + Lysophosphatidic acid(plasmodium,C16:0)
